Relations of Homo sapiens ZNF441 in Comparative Toxicogenomics Database, through Pathway Commons
Gene-to-gene relations here were derived automatically, often by joining two papers through a shared chemical. They need not mean that one gene acts on the other.

ZNF441 has its expression controlled by NOG [PMID 27188386].
ZNF441 is affected by N(alpha)-methyl-L-tryptophan [PMID 31054353]; acrylamide [PMID 32763439]; aflatoxin B1 [PMID 28458013]; benzo[a]pyrene [PMID 27901495]; bisphenol A [PMID 31715268]; cisplatin [PMID 27594783]; dorsomorphin [PMID 27188386]; ethyl methanesulfonate [PMID 23649840]; formaldehyde [PMID 23649840]; hydralazine [PMID 17183730]; leflunomide [PMID 28988120]; methyl methanesulfonate [PMID 23649840]; methylmercury chloride [PMID 28001369]; perfluorononanoic acid [PMID 25812627]; perfluorooctane-1-sulfonic acid [PMID 27153767]; perfluorooctanoic acid [PMID 25812627]; quercetin [PMID 21632981]; rifampicin [PMID 24552687]; trichostatin A [PMID 24935251, 26272509, 27188386]; urethane [PMID 28818685]; valproic acid [PMID 17183730, 23179753, 26272509, 27188386, 29154799].